Regulator: SETD2 (SET domain containing 2, histone lysine methyltransferase)
Species: Homo sapiens
Database: CollecTRI2
Regulator class: candidate transcription cofactor
Content: signed links from curated resources and from text mining of abstracts (ExTRI2); counts in brackets are statements of an increase or a decrease

Activated targets (31):
- ATM (ATM serine/threonine kinase): ExTRI2; PMID 24843002
- RRM2B (ribonucleotide reductase regulatory TP53 inducible subunit M2B): ExTRI2; PMID 29531312
- GATA3 (GATA binding protein 3): ExTRI2 (2 up, 0 down); PMID 36463230
- ISG15 (ISG15 ubiquitin like modifier): ExTRI2; PMID 28753426
- TUBA1B (tubulin alpha 1b): ExTRI2; PMID 27528705, 35134396, 27594515
- GSK3B (glycogen synthase kinase 3 beta): ExTRI2; PMID 29842882
- SCUBE2 (signal peptide, CUB domain and EGF like domain containing 2): ExTRI2; PMID 33336052
- MPL (MPL proto-oncogene, thrombopoietin receptor): ExTRI2; PMID 10637490
- CCNE2 (cyclin E2): ExTRI2; PMID 28130125
- DUSP7 (dual specificity phosphatase 7): ExTRI2 (3 up, 0 down); PMID 37962020
- TP53AIP1 (tumor protein p53 regulated apoptosis inducing protein 1): ExTRI2; PMID 18585004
- CDK4 (cyclin dependent kinase 4): ExTRI2; PMID 28130125
- IRF9 (interferon regulatory factor 9): ExTRI2; PMID 30355451
- FOXO3 (forkhead box O3): SIGNOR (2 up, 0 down); PMID 18158893
- NR2F1 (nuclear receptor subfamily 2 group F member 1): ExTRI2; PMID 38056895
- ATG14 (autophagy related 14): ExTRI2; PMID 36371383
- EPHB1 (EPH receptor B1): ExTRI2; PMID 28219807
- CDK6 (cyclin dependent kinase 6): ExTRI2; PMID 28130125
- FAS (Fas cell surface death receptor): ExTRI2; PMID 18585004
- ZNF433 (zinc finger protein 433): ExTRI2; PMID 34439859
- PMAIP1 (phorbol-12-myristate-13-acetate-induced protein 1): ExTRI2; PMID 18585004
- THBS1 (thrombospondin 1): ExTRI2; PMID 18585004
- HLA-C (major histocompatibility complex, class I, C): ExTRI2; PMID 28130125
- BBC3 (BCL2 binding component 3): ExTRI2; PMID 18585004
- SMAD7 (SMAD family member 7): ExTRI2 (2 up, 0 down); PMID 37933774
- DVL2 (dishevelled segment polarity protein 2): ExTRI2 (2 up, 0 down); PMID 28825595
- CCND1 (cyclin D1): ExTRI2; PMID 29842882, 28130125
- METTL14 (methyltransferase 14, N6-adenosine-methyltransferase non-catalytic subunit): ExTRI2; PMID 33658391
- TP53 (tumor protein p53): ExTRI2 (2 up, 0 down); PMID 24843002, 25714014, 18585004
- HTT (huntingtin): ExTRI2; PMID 18585004
- MYOG (myogenin): ExTRI2; PMID 28130125

Repressed targets (34):
- ATG12 (autophagy related 12): ExTRI2; PMID 31988284
- ATR (ATR checkpoint kinase): ExTRI2 (1 up, 1 down); PMID 34074749, 37527013
- BUB1B (BUB1 mitotic checkpoint serine/threonine kinase B): ExTRI2; PMID 30078214
- CDH2 (cadherin 2): ExTRI2; PMID 26069251
- CDKN1A (cyclin dependent kinase inhibitor 1A): ExTRI2 (1 up, 1 down); PMID 18585004, 28130125
- CDKN2A (cyclin dependent kinase inhibitor 2A): ExTRI2; PMID 27292023
- CSF2 (colony stimulating factor 2): ExTRI2; PMID 36453584
- CTNNB1 (catenin beta 1): ExTRI2; PMID 33910928
- CXADR (CXADR cell adhesion molecule): ExTRI2; PMID 36453584
- CXCL1 (C-X-C motif chemokine ligand 1): ExTRI2 (0 up, 2 down); PMID 33223508, 36453584
- DVL3 (dishevelled segment polarity protein 3): ExTRI2; PMID 32849799
- E2F1 (E2F transcription factor 1): ExTRI2; PMID 27292023
- ERG (ETS transcription factor ERG): ExTRI2; PMID 31054182
- FBXW7 (F-box and WD repeat domain containing 7): ExTRI2 (0 up, 2 down); PMID 31300513, 35081978
- HIF1A (hypoxia inducible factor 1 subunit alpha): ExTRI2; PMID 37658121
- KRAS (KRas proto-oncogene, GTPase): ExTRI2; PMID 36810256
- MDM2 (MDM2 proto-oncogene): ExTRI2 (0 up, 2 down); PMID 18585004
- MIR10B (microRNA 10b): ExTRI2 (1 up, 1 down); PMID 37589422
- MLH1 (mutL homolog 1): ExTRI2 (0 up, 2 down); PMID 28381181, 25528216
- MMACHC (metabolism of cobalamin associated C): ExTRI2; PMID 35440018
- MYCN (MYCN proto-oncogene, bHLH transcription factor): ExTRI2; PMID 31054182
- NKX2-4 (NK2 homeobox 4): ExTRI2; PMID 29294103
- PABPC1 (poly(A) binding protein cytoplasmic 1): ExTRI2; PMID 19141475
- PDCD1 (programmed cell death 1): ExTRI2; PMID 38056895
- PDX1 (pancreatic and duodenal homeobox 1): ExTRI2; PMID 32674319
- PMS2 (PMS1 homolog 2, mismatch repair system component): ExTRI2; PMID 25528216
- POU2F2 (POU class 2 homeobox 2): ExTRI2; PMID 37418588
- POU5F1 (POU class 5 homeobox 1): ExTRI2; PMID 32674319
- PRRX1 (paired related homeobox 1): ExTRI2; PMID 37418588
- S100A9 (S100 calcium binding protein A9): ExTRI2; PMID 32202636
- SLC2A1 (solute carrier family 2 member 1): ExTRI2; PMID 35679751
- SOX2 (SRY-box transcription factor 2): ExTRI2 (0 up, 2 down); PMID 32674319, 37418588
- TESK2 (testis associated actin remodelling kinase 2): ExTRI2; PMID 35440018
- TRPV2 (transient receptor potential cation channel subfamily V member 2): ExTRI2 (0 up, 2 down); PMID 30620187

Targets with no sign in the literature, given a positive sign by the database's default rules (24):
- TNK2 (tyrosine kinase non receptor 2): ExTRI2; PMID 38160530
- RB1CC1 (RB1 inducible coiled-coil 1): ExTRI2; PMID 36359729
- PROM1 (prominin 1): ExTRI2; PMID 29842882
- EZH2 (enhancer of zeste 2 polycomb repressive complex 2 subunit): ExTRI2; PMID 32619406
- RSPO3 (R-spondin 3): ExTRI2; PMID 33898448
- NPM1 (nucleophosmin 1): ExTRI2; PMID 33292784
- AKT1 (AKT serine/threonine kinase 1): ExTRI2; PMID 30774762
- CXCL8 (C-X-C motif chemokine ligand 8): ExTRI2; PMID 35152527
- SIRT1 (sirtuin 1): ExTRI2; PMID 37914019
- FGFR3 (fibroblast growth factor receptor 3): ExTRI2; PMID 25242323
- TERT (telomerase reverse transcriptase): ExTRI2; PMID 20944102
- MYC (MYC proto-oncogene, bHLH transcription factor): ExTRI2; PMID 29842882, 29650642, 19141475
- VEGFC (vascular endothelial growth factor C): ExTRI2; PMID 33743353
- LBP (lipopolysaccharide binding protein): ExTRI2; PMID 30422989
- VHL (von Hippel-Lindau tumor suppressor): ExTRI2; PMID 24821879
- TXK (TXK tyrosine kinase): ExTRI2; PMID 38160530
- IL33R (interleukin 33 receptor): ExTRI2; PMID 36463230
- WNT5A (Wnt family member 5A): ExTRI2; PMID 34663428
- FLT4 (fms related receptor tyrosine kinase 4): ExTRI2; PMID 33743353
- CTNNA1 (catenin alpha 1): ExTRI2; PMID 31300513
- FLRT2 (fibronectin leucine rich transmembrane protein 2): ExTRI2; PMID 33898448
- HOXA9 (homeobox A9): ExTRI2; PMID 29777171
- FECH (ferrochelatase): ExTRI2; PMID 37604811
- PROX1 (prospero homeobox 1): ExTRI2; PMID 33743353
